# SLFN11 (schlafen family member 11)

Organism: Homo sapiens
Source: CollecTRI2
Regulator class: candidate transcription cofactor
Content: signed links from curated resources and from text mining of abstracts (ExTRI2); counts in brackets are statements of an increase or a decrease

Activated targets (8):
- ATF3 (activating transcription factor 3): ExTRI2; PMID 32209474
- CD44 (CD44 molecule (IN blood group)): ExTRI2; PMID 36382088
- EGR1 (early growth response 1): ExTRI2; PMID 32209474
- FOS (Fos proto-oncogene, AP-1 transcription factor subunit): ExTRI2; PMID 32209474
- GADD45A (growth arrest and DNA damage inducible alpha): ExTRI2; PMID 32209474
- NES (nestin): ExTRI2; PMID 36382088
- NFKB2 (nuclear factor kappa B subunit 2): ExTRI2; PMID 32209474
- SOX2 (SRY-box transcription factor 2): ExTRI2; PMID 36382088

Repressed targets (3):
- CDKN1A (cyclin dependent kinase inhibitor 1A): ExTRI2 (1 up, 1 down); PMID 36382088, 32209474
- CDT1 (chromatin licensing and DNA replication factor 1): ExTRI2; PMID 33536335
- RPS4X (ribosomal protein S4 X-linked): ExTRI2; PMID 32292519

Targets with no sign in the literature, given a positive sign by the database's default rules (1):
- HFM1 (helicase for meiosis 1): ExTRI2; PMID 34549724
